Ethnobotanical Uses, Phytochemical Composition, Biosynthesis, and Pharmacological Activities of Carpesium abrotanoides L. (Asteraceae)
Ethnobotanical Uses, Phytochemical Composition, Biosynthesis, and Pharmacological Activities of Carpesium abrotanoides L. (Asteraceae). Sabrin R. M. Ibrahim, et al. Plants (Basel). 2022 Jun;11(12):1598. PMC9230109, S7

Biosynthetic pathway of carabrodilactones A–E (67–71) [].
